EXD3 (exonuclease 3-5 domain containing 3)
Signalling relations curated in SPIKE. Organism: Homo sapiens.

- Interacts with: PLSCR1 (Y2H) [PMID 16189514]; DAZAP2 (Y2H) [PMID 16189514]